MNXR114557: [protein]-N-tele-phospho-L-histidine phosphohydrolase

Reaction: 2 H(+) (MNXM1) + Protein histidine (MNXM3704) + phosphate (MNXM9) = Protein N(tau)-phospho-L-histidine (MNXM93866) + H2O (WATER)
Mass and charge balanced.
EC numbers: 3.9.1.3 (phosphohistidine phosphatase)

The same reaction in each source database:
- KEGG R11259 ([protein]-N-tele-phospho-L-histidine phosphohydrolase): Protein N(tau)-phospho-L-histidine + H2O <=> Protein histidine + Orthophosphate
